A lipid-related gene of Arabidopsis thaliana (LIPID MAPS Proteome Database).

GO process: lipid biosynthetic process (IEA)
Domains: Mycolic_cyclopropane_synthase; S-adenosyl-L-methionine-dependent methyltransferase

Name of this entry: AT3G23480, Cyclopropane-fatty-acyl-phospholipid synthase (Arabidopsis thaliana).